furostanol-26-aldehyde (cpd32526) in ModelSEED biochemistry

formula C27H42O4, charge 0, mass 430.626; SMILES CC(C=O)CCC1(O)O[C@H]2CC3[C@@H]4CC=C5C[C@@H](O)CC[C@]5(C)[C@H]4CC[C@]3(C)C2[C@@H]1C; InChIKey CKJPUEYKSFDFTJ-VVDGRPBXSA-N

MetaCyc CPD-18645

Formed in:
- O2 + Reduced flavin + furostanol-26-alcohol <=> 2 H2O + H+ + Flavin + furostanol-26-aldehyde (rxn59749)
Consumed in:
- H+ + Aminated-Amine-Donors + furostanol-26-aldehyde <=> Deaminated-Amine-Donors + 26-amino-furostanol (rxn58950)